The Mitotic Driver, Wtf (Wtf) Family (TC 9.B.459)

Transporter Classification Database family. Class 9: Incompletely Characterized Transport Systems; subclass 9.B: Putative transport proteins.

The Mitotic Driver, Wtf (Wtf) Family Ubiquitination-mediated Golgi-to-endosome sorting determines the toxin-antidote duality of fission yeast Wtf meiotic drivers. They promote unequal transmission of alleles from the parental zygote to progeny spores by acting as a poison/antidote system where the poison and antidote proteins are produced from the same locus; the poison component is trans-acting and targets all spores within an ascus whereas the antidote component is spore-specific, leading to poisoning of all progeny that do not inherit the allele (Nuckolls et al. 2017). Post-translational modification-mediated protein localization and/or activity changes may be a common mechanism governing the antagonistic duality of single-gene KMDs (Zheng et al. 2023). Isoform 1 localizes isoform 2 to the vacuole thereby facilitating its degradation. {Nuckolls et al. 2020). Isoform 2 forms toxic aggregates that disrupt spore maturation. {ECO:0000269| (Bravo Núñez et al. 2020). The two isoforms can interact with each other and with themselves (Nuckolls et al. 2020). High sequence similarity is required for their interaction.